# Polycystin
Organism: Homo sapiens
Source: UniProt family, family

Members (8):
PKD1, PKD1L1, PKD1L2, PKD1L3, PKD2, PKD2L1, PKD2L2, PKDREJ